Organism: Rhizobium leguminosarum bv. trifolii (strain WSM2304)

Member: L-arabinonate dehydratase, gene araD (Rleg2_2909), UniProt B5ZZ34, EC 4.2.1.25, 4.2.1.67, 4.2.1.6
  L-arabinonate = 2-dehydro-3-deoxy-L-arabinonate + H2O [RHEA:20968] PMID:27102126
  D-galactonate = 2-dehydro-3-deoxy-D-galactonate + H2O [RHEA:18649] PMID:27102126
  D-fuconate = 2-dehydro-3-deoxy-D-fuconate + H2O [RHEA:12949] PMID:27102126
  Cofactors: [2Fe-2S] cluster, Mg(2+)
  Function: Catalyzes the dehydration of L-arabinonate to 2-dehydro-3-deoxy-L-arabinonate during L-arabinose degradation. Can also dehydrate D-galactonate and D-fuconate with good catalytic efficiency. Has weak activity with D-xylonate and D-gluconate.
  Evidence for the pathway: curator inference

Pathway: Carbohydrate metabolism in Rhizobium leguminosarum bv. trifolii (strain WSM2304).
